MNXR115489: afaycytin

Reaction: Fibrinopeptide B + ADSGEGDFXAEGGGVR* = Fibrinogen + H2O
Not balanced or not checked.
Compounds:
- Fibrinopeptide B (MNXM11581; sabiorkM:6187), C66H93N19O25, charge 0, SMILES CC(N=C(O)C(CO)N=C(O)C(CC1=CC=CC=C1)N=C(O)C(CC1=CC=CC=C1)N=C(O)CN=C(O)C(CCC(=O)O)N=C(O)C(CCC(=O)O)N=C(O)C(CC(=N)O)N=C(O)C(CC(=O)O)N=C(O)C(CC(=N)O)N=C(O)C(N=C(O)CN=C(O)C1CCC(O)=N1)C(C)C)C(O)=NC(CCCNC(=N)N)C(=O)O
- ADSGEGDFXAEGGGVR* (MNXM8611; chebi:233894), C63H97N19O26, charge 0, SMILES CC(C)CC(NC(=O)C(CC1=CC=CC=C1)NC(=O)C(CC(=O)O)NC(=O)CNC(=O)C(CCC(=O)O)NC(=O)CNC(=O)C(CO)NC(=O)C(CC(=O)O)NC(=O)C(C)N)C(=O)NC(C)C(=O)NC(CCC(=O)O)C(=O)NCC(=O)NCC(=O)NCC(=O)NC(C(=O)NC(CCCN=C(N)N)C(=O)O)C(C)C
- Fibrinogen (MNXM5157; keggC:C00393)
- H2O (WATER; mnx:WATER), H2O, charge 0, SMILES [H]O[H]
EC numbers: 3.4.21.55 (venombin AB)

The same reaction in each source database:
- MetaCyc 3.4.21.55-RXN: a fibrinogen + H2O => a fibrinopeptide A + a fibrinopeptide B
- ModelSEED rxn18100 (afaycytin; 3.4.21.55-RXN.c; Bitis gabonica venom serine proteinase; gabonase; okinaxobin II; venombin AB): H2O + Fibrinogen = Fibrinopeptide-A + Fibrinopeptide-B
